Organism: Homo sapiens
Source: CORUM
Cell line: A549 cell line
Purification: coimmunoprecipitation
Reference: PMID 29306194

Subunits (2):
- OGG1 (8-oxoguanine DNA glycosylase): N-glycosylase/DNA lyase
- PARP1 (poly(ADP-ribose) polymerase 1): Poly [ADP-ribose] polymerase 1

Complex: OGG1-PARP1 complex
PARP1 is essential for OGG1-dependent base excision DNA repair and sensitizes cancer cells to oxidative imbalance-induced death.
Functions: nucleus; DNA repair; base-excision repair
